A drug group

[Class]
  Anti-inflammatory
  DG01504  Nonsteroidal anti-inflammatory drug (NSAID)

This drug group is Anti-inflammatory drug, fenamic acid derivatives.
KEGG drug group DG01911
Also called: Anti-inflammatory drug, anthranilic acid derivatives

[Members]
  D00151  Mefenamic acid (JP18/USP/INN)  <JP/US>
  D01183  Tolfenamic acid (JAN/INN)
  Flufenamic acid
  D01581  Flufenamic acid (JAN/USAN/INN)
  D01823  Ufenamate (JAN/INN)  <JP>
  D03254  Flufenamate aluminum (JAN)
  Meclofenamic acid
  D02341  Meclofenamic acid (USAN/INN)
  D00169  Meclofenamate sodium (USP)  <US>
  D08162  Meclofenamate sodium
  D04102  Etofenamate (USAN/INN)
  D01267  Floctafenine (JAN/USAN/INN)
